EC 2.4.1.146: beta-1,3-galactosyl-O-glycosyl-glycoprotein beta-1,3-N-acetylglucosaminyltransferase

Reaction catalysed:
- 3-O-{beta-D-galactosyl-(1->3)-[N-acetyl-beta-D-glucosaminyl-(1->6)]-N-acetyl-alpha-D-galactosaminyl}-L-seryl-[protein] + UDP-N-acetyl-alpha-D-glucosamine = 3-O-{beta-D-GlcNAc-(1->3)-beta-D-Gal-(1->3)-[beta-D-GlcNAc-(1->6)]-alpha-D-GalNAc}-L-seryl-[protein] + UDP + H(+)
- a 3-O-{beta-D-galactosyl-(1->3)-[N-acetyl-beta-D-glucosaminyl-(1->6)]-N-acetyl-alpha-D-galactosaminyl}-L-threonyl-[protein] + UDP-N-acetyl-alpha-D-glucosamine = 3-O-{beta-D-GlcNAc-(1->3)-beta-D-Gal-(1->3)-[beta-D-GlcNAc-(1->6)]-alpha-D-GalNAc}-L-threonyl-[protein] + UDP + H(+)
Other names: elongation 3beta-GalNAc-transferase; O-glycosyl-oligosaccharide-glycoprotein N-acetylglucosaminyltransferase II
Comments:
- The enzyme catalyzes the addition of N-acetyl-alpha-D-glucosamine to the core 2 structure of O-glycans.
Class: Transferases (EC 2.-.-.-) > Glycosyltransferases (EC 2.4.-.-) > Hexosyltransferases (EC 2.4.1.-)
Rhea reactions: 3-O-{beta-D-galactosyl-(1->3)-[N-acetyl-beta-D-glucosaminyl-(1->6)]-N-acetyl-alpha-D-galactosaminyl}-L-seryl-[protein] + UDP-N-acetyl-alpha-D-glucosamine = 3-O-{beta-D-GlcNAc-(1->3)-beta-D-Gal-(1->3)-[beta-D-GlcNAc-(1->6)]-alpha-D-GalNAc}-L-seryl-[protein] + UDP + H(+) (RHEA:56220); a 3-O-{beta-D-galactosyl-(1->3)-[N-acetyl-beta-D-glucosaminyl-(1->6)]-N-acetyl-alpha-D-galactosaminyl}-L-threonyl-[protein] + UDP-N-acetyl-alpha-D-glucosamine = 3-O-{beta-D-GlcNAc-(1->3)-beta-D-Gal-(1->3)-[beta-D-GlcNAc-(1->6)]-alpha-D-GalNAc}-L-threonyl-[protein] + UDP + H(+) (RHEA:56224)
Pathways recorded on its proteins:
- Protein modification; protein glycosylation (2)

Swiss-Prot proteins (2 in 2 organisms):
- Homo sapiens (Human): B3GNT3 (Q9Y2A9)
- Mus musculus (Mouse): B3gnt3 (Q5JCS9)
